A compound

## Properties
  Formula: C25H40O11
  Exact mass: 516.2571
  Mol weight: 516.58

This compound is Eriojaposide B.
KEGG compound C17889

## Cross-references
  PubChem: 163311884
  ChEBI: 138868
  KNApSAcK: C00045921
